3 reactions in ModelSEED biochemistry, ordered through shared intermediates.

1. H2O2 + 2 H+ => 2 H2O
  Mn(II):hydrogen-peroxide oxidoreductase, rxn00008; EC 1.11.1.13; dG'0 -62.3 +/- 0.0 kcal/mol (Group contribution)
2. H2O2 + 2 Mn2+ + 2 H+ => 2 H2O + 2 Manganese(3+)
  Mn(II):hydrogen-peroxide oxidoreductase, rxn20171; EC 1.11.1.13, 2.4.1.25, 2.4.1.8, 3.2.1.20, 4.2.1.131
3. 12 H+ + 4 Manganese(IV) oxide => 6 H2O + O2 + 4 Manganese(3+)
  RXN-11645.c, rxn22016

The MetaCyc pathway above is manganese oxidation I.
Classes: Manganese Oxidation; Inorganic Nutrient Metabolism; Degradation/Utilization/Assimilation